SynGO synapse annotation of Dpysl5
Organism: Mus musculus
Type: Gene Ontology causal activity model
Rationale: Cultured hippocampal neurons were immunostained for endogenous Crmp5, pre-synaptic marker protein synaptophysin (SYP) and postsynaptic marker PSD95 (DLG4). Confocal microscopy confirmed synaptic localization for Crmp5 by partial co-localization with both marker proteins. The data does not support a more specific annotation to either pre- or post-synaptic compartments. --- The experimental data annotated here will be included in an upcoming manuscript (by the SynGO consortium) that describes the SynGO 1.2 update, when a PMID is available this annotation will be updated with the respective reference.. Experimental description: Microscopy experiments were performed in cultured hippocampal mouse neurons. antibody: ThermoFisher, MA3-700, Rat, poly
Gene products: Dpysl5

Annotated activities:
1. activity of Dpysl5 [cell-based assay, confocal microscopy, immunodetection assay, knockout: PMID 31171447]
   occurs in: synapse (part of glutamatergic synapse (part of cerebral cortex)) [PMID 31171447]